Lipoprotein biosynthesis (signal peptide cleavage) in Dichelobacter nodosus (strain VCS1703A)

Class: Protein modification

Member: Lipoprotein signal peptidase, gene lspA (DNO_0084), UniProt A5EWT1, EC 3.4.23.36
  Release of signal peptides from bacterial membrane prolipoproteins. Hydrolyzes -Xaa-Yaa-Zaa-|-(S,diacylglyceryl)Cys-, in which Xaa is hydrophobic (preferably Leu), and Yaa (Ala or Ser) and Zaa (Gly or Ala) have small, neutral side chains.
  Location: Cell inner membrane; Multi-pass membrane protein
  Evidence for the pathway: by sequence model
